Tryptophan regulatory mechanism
Regulatory mechanisms of nutritional factors on melanin deposition in Taihe Silky Fowls: review. Langlang Fu, et al. Anim Biosci. 2026 Jun;39(6). PMC13243921, F3

Diagram of the tryptophan regulatory mechanism. Tryptophan (Trp) undergoes a series of transformations catalysed by enzymes such as tryptophan hydroxylase (TPH), triggering the cAMP-PKA signalling cascade to promote melanin synthesis. Concurrently, Trp competes with Tyr and Phe for entry into the intracellular L-type amino acid transporter 1 (LAT1) transporter, influencing amino acid metabolism and competitive biochemical pathways thereby affecting melanin formation. Furthermore, Trp competes for the active site of phenylalanine hydroxylase (PAH) and influences melanin synthesis by affecting cofactors such as NADPH and BH4. Data from Agus et al [112]. Created with BioGDP.com [111]. cAMP, cyclic AMP; PKA, protein kinase A

Candidate Homo sapiens genes, from OCR of the figure and alias matching: MITF, TYRP1, PAH
